Curated chemical-gene interactions, Comparative Toxicogenomics Database
Organism: Mus musculus

Effects on cell and tissue processes:
- the compound results in decreased behavioral response to formalin induced pain, in Foot (PMID 34428447)

Compound: PCC-0105002 (MeSH C000720847)
